MNXR151914: R07390

Reaction: 2 Phosphatidylglycerol = Cardiolipin + glycerol
Mass and charge balanced.
Compounds:
- Phosphatidylglycerol (MNXM725992; seedM:cpd11652), C8H12O10P*2, charge -1, SMILES [*]C(=O)OC[C@H](COP(=O)([O-])OC[C@@H](O)CO)OC([*])=O
- Cardiolipin (MNXM731150; seedM:cpd12801), C13H16O17P2*4, charge -2, SMILES [*]C(=O)OC[C@H](COP(=O)([O-])OCC(O)COP(=O)([O-])OC[C@@H](COC([*])=O)OC([*])=O)OC([*])=O
- glycerol (MNXM89612; chebi:17754), C3H8O3, charge 0, SMILES OCC(O)CO
EC numbers: 2.7.8.-

The same reaction in each source database:
- ModelSEED rxn07267 (R07390): 2 Phosphatidylglycerol = Glycerol + Cardiolipin
